Whole brain
Organism: Homo sapiens
Source: UniProt tissue, tissue

Members (14):
- B3GNT4, C1GALT1C1, CAMTA1, FATE1, GALNT12, GALNT14, GALNT15, GDAP1, GNPTAB, KCTD11, MIB1, OSBPL3, SLC6A19, SULT4A1